EC 2.3.1.157: glucosamine-1-phosphate N-acetyltransferase (BRENDA) (part 1 of 6)
Reaction: acetyl-CoA + alpha-D-glucosamine 1-phosphate = CoA + N-acetyl-alpha-D-glucosamine 1-phosphate
Class: Transferases > Acyltransferases > Transferring groups other than aminoacyl groups
Synonyms: amino-sugar-1-P AcTase, amino-sugar-1-phosphate acetyltransferase, bifunctional GlmU protein, bifunctional protein GlmU, bifunctional UDP-N-acetylglucosamine pyrophosphorylase/glucosamine-1-phosphate N-acetyltransferase, galactosamine-1-phosphate acetyltransferase, GalN-1-P AcTase, GlcN-1-P acetyltransferase, GlcN-1-P AcTase, GlcNAc-1-P uridyltransferase, GlmU, GlmU acetyltransferase, GlmU enzyme, GlmU uridyltransferase, glucosamine 1-phosphate N-acetyltransferase/N-acetylglucosamine-1-phosphate uridyltransferase, glucosamine-1-phosphate acetyltransferase, glucosamine-1-phosphate acetyltransferase/N-acetylglucosamine-1-phosphate uridyltransferase, MtbGlmU, MtGlmU, N-acetylglucosamine-1-phosphate pyrophosphorylase, N-acetylglucosamine-1-phosphate uridyltransferase, N-acetylglucosamine-1-phosphate-uridyltransferase/glucosamine-1-phosphate-acetyltransferase, N-acetylglucosamine-1-phosphate-uridylyltransferase/glucosamine-1-phosphate-acetyltransferase, Rv1018c, Rxn-1, ST0452, ST0452 protein, STK_04520, UDP-GlcNAc pyrophosphorylase, UDP-N-acetylglucosamine pyrophosphorylase/glucosamine-1-phosphate N-acetyltransferase
BRENDA pathways: UDP-GlcNAc biosynthesis
KEGG pathways: Amino sugar and nucleotide sugar metabolism
MetaCyc pathways: UDP-N-acetyl-D-galactosamine biosynthesis II; UDP-N-acetyl-D-glucosamine biosynthesis I; UDP-N-acetyl-D-glucosamine biosynthesis II; peptidoglycan recycling I

Protein:
- Bacillus subtilis, Neisseria gonorrhoeae, Escherichia coli, Mycobacterium tuberculosis, Haemophilus influenzae, Staphylococcus aureus, Streptococcus pneumoniae, Escherichia coli ATCC 27325, Haemophilus influenzae ATCC 51907, Staphylococcus aureus RN4220, Streptococcus pneumoniae NCTC 7466, Yersinia pestis, Yersinia pestis YPIII, Yersinia pseudotuberculosis, Yersinia pseudotuberculosis YPIII, Escherichia coli ATCC 25922 [Mengin-Lecreulx 1994, Pompeo 1998, Olsen 2001a, Olsen 2007, Parikh 2009, Mochalkin 2008, Zhou 2011, Green 2012, Stokes 2012, Li 2011, Buurman 2011, Patin 2015, Sharma 2016b, Sharma 2016c]
- JM83; Escherichia coli, Escherichia coli JM83 [Mengin-Lecreulx 1994, Pompeo 1998, Pompeo 2001]
- gene glmU; Lacticaseibacillus casei, Mycobacterium tuberculosis [Rodriguez-Diaz 2012, Zhou 2012]
- gene rxn-1; Mycobacterium tuberculosis [Singh 2012]
- pv. oryzae; Xanthomonas oryzae [Min 2012]
- glmU (A5U161); Mycobacterium tuberculosis, Mycobacterium tuberculosis ATCC 25177 [Han 2019]
- glmU (A5U161) (glmU (A5U161): bifunctional N-acetyltransferase/uridylyltransferase, catalyzes reactions of EC 2.3.1.157 and EC 2.7.7.23); Mycobacterium tuberculosis, Mycobacterium tuberculosis ATCC 25177 [Craggs 2018]
- glmU (P0ACC7); Escherichia coli, Escherichia coli ATCC 25922 [Olsen 2001b, Sharma 2016c, Wang 2017]
- glmU (P0ACC7) (Escherichia coli K-12); Escherichia coli ATCC 25922 [Mehra 2014]
- glmU (P0ACC7) (glmU (P0ACC7): Escherichia coli K-12); Escherichia coli, Escherichia coli ATCC 25922 [Sharma 2015, Mehra 2014, Sharma 2016a]
- glmU (P14192); Bacillus subtilis, Bacillus subtilis 168 [Wang 2017]
- glmU (P43889); Haemophilus influenzae, Haemophilus influenzae ATCC 51907 [Sharma 2015]
- glmU (P9WMN3); Mycobacterium tuberculosis, Mycobacterium tuberculosis H37Rv, Mycobacterium tuberculosis ATCC 25618 [Zhang 2008, Zhang 2009, Verma 2009, Jagtap 2012, Vithani 2014, Dziadek 2016, Soni 2015, Rani 2015]
- glmU (Q97R46); Streptococcus pneumoniae [Sulzenbacher 2001, Kostrewa 2001]
- STK_04520 (Q975F9); Sulfurisphaera tokodaii, Sulfurisphaera tokodaii 7, Sulfurisphaera tokodaii DSM 16993 / JCM 10545 / NBRC 100140 / 7, Sulfurisphaera tokodaii DSM 16993 [Zhang 2010, Zhang 2015, Honda 2018, Honda 2017]

Reaction and mechanism:
- acetyl-CoA + alpha-D-glucosamine 1-phosphate = CoA + N-acetyl-alpha-D-glucosamine 1-phosphate (also N-acetyl-alpha-D-glucosamine 1-phosphate + UTP = UDP-N-acetyl-D-glucosamine + diphosphate); Mycobacterium tuberculosis [Zhang 2008]
- acetyl-CoA + alpha-D-glucosamine 1-phosphate = CoA + N-acetyl-alpha-D-glucosamine 1-phosphate (both reactions of bifunctional GlmU follow Michaelis Menten ordered bi-bi mechanism involving an obligatory order of binding of substrates to the enzyme); Mycobacterium tuberculosis [Singh 2012]
- acetyl-CoA + alpha-D-glucosamine 1-phosphate = CoA + N-acetyl-alpha-D-glucosamine 1-phosphate (substrate recognition, and catalytic mechanism for acetyltransfer involving His374, Asn397 and Ala391, overview); Mycobacterium tuberculosis [Jagtap 2012]
- acetyl-CoA + alpha-D-glucosamine 1-phosphate = CoA + N-acetyl-alpha-D-glucosamine 1-phosphate (the 2-amino group of glucosamine-1-phosphate is positioned in proximity to the acetyl-CoA to facilitate direct attack on its thioester by a ternary complex mechanism); Escherichia coli [Olsen 2007]
- acetyl-CoA + alpha-D-glucosamine 1-phosphate = CoA + N-acetyl-alpha-D-glucosamine 1-phosphate (the catalytic mechanism is a SN2, bimolecular nucleophilic substitution reaction, catalyzed by the C-terminal domain. His374 and Asn397 act as catalytic residues by enhancing the nucleophilicity of the attacking amino group of glucosamine 1-phosphate. Ser416 and Trp460, on a short helix, provide important interactions for substrate binding); Mycobacterium tuberculosis [Jagtap 2012]
- acetyl-CoA + alpha-D-glucosamine 1-phosphate = CoA + N-acetyl-alpha-D-glucosamine 1-phosphate (the enzyme from several bacteria (e.g., Escherichia coli, Bacillus subtilis and Haemophilus influenzae) has been shown to be bifunctional and also to possess the activity of EC 2.7.7.23, UDP-N-acetylglucosamine diphosphorylase); Escherichia coli [Mengin-Lecreulx 1994]
- acetyl-CoA + alpha-D-glucosamine 1-phosphate = CoA + N-acetyl-alpha-D-glucosamine 1-phosphate (the multifunctional enzyme from Sulfolobus tokodaii {7} is also active with acetyl-CoA + alpha-D-galactosamine 1-phosphate (galactosamine-1-phosphate N-acetyltransferase), UTP + N-acetylglucosamine 1-phosphate (EC 2.7.7.23, UDP-N-acetylglucosamine diphosphorylase) and UTP + N-acetyl-alpha-D-galactosamine 1-phosphate (EC 2.7.7.83, UDP-N-acetylgalactosamine diphosphorylase)); Sulfurisphaera tokodaii [Zhang 2010]

Natural substrates and products:
- GlmU also catalyzes the reaction of the N-acetylglucosamine-1-phosphate uridyltransferase, EC 2.7.7.23, catalyzing the synthesis of UDP-GlcNAc from GlcNAc-1-phosphate and UTP; Mycobacterium tuberculosis [Zhou 2011]
- GlmU is a bifunctional enzyme converting alpha-D-glucosamine 1-phosphate to N-acetyl-alpha-D-glucosamine 1-phosphate and then catalyzing the formation of UDP-N-acetyl-alpha-D-glucosamine from N-acetyl-alpha-D-glucosamine 1-phosphate and uridine triphosphate; Mycobacterium tuberculosis [Li 2011]
- N-acetyl-glucosamine-1-phosphate uridyltransferase, GlmU, a bifunctional enzyme that catalyzes two key reactions: acetyltransfer and uridyltransfer at two independent domains, overview; Mycobacterium tuberculosis [Jagtap 2012]
- N-acetylglucosamine-1-phosphate uridyltransferase (GlmU) is a bifunctional enzyme catalyzing the reactions of EC 2.3.1.157, N-acetylglucosamine-1-phosphate uridyltransferase, and 2.7.7.23, UDP-N-acetylglucosamine diphosphorylase, the enzyme catalyzes the two reactions, acetyl transfer and uridyl transfer, at two independent domains, regulation, overview; Mycobacterium tuberculosis [Jagtap 2012]
- N-acetylglucosamine-1-phosphate uridyltransferase (GlmU) is a pivotal bifunctional enzyme, its N- and C-terminal domains catalyzes uridyltransferase, EC 2.7.7.23, and acetyltransferase, EC 2.3.1.157, activities, respectively; Mycobacterium tuberculosis, Mycobacterium tuberculosis H37Rv [Rani 2015]
- the N-acetylglucosamine-1-phosphate-uridyltransferase/glucosamine-1-phosphate-acetyltransferase (GlmU) enzyme is a bifunctional enzyme with both acetyltransferase and uridylyltransferase (pyrophosphorylase) activities, catalyzing the reactions of EC 2.3.1.157, N-acetylglucosamine-1-phosphate uridyltransferase, and 2.7.7.23, UDP-N-acetylglucosamine diphosphorylase. Acetyltransfer precedes uridyltransfer with both the acetyltransferase and uridyltransferase reactions taking place in two separable active sites in bifunctional GlmU, where the acetyltransferase domain of GlmU does not show homology with its eukaryotic counterpart; Escherichia coli, Haemophilus influenzae, Escherichia coli ATCC 25922, Haemophilus influenzae ATCC 51907 [Sharma 2015]
- the N-acetylglucosamine-1-phosphate-uridyltransferase/glucosamine-1-phosphate-acetyltransferase (GlmU) enzyme is a bifunctional enzyme with both acetyltransferase and uridylyltransferase (pyrophosphorylase) activities, catalyzing the reactions of EC 2.3.1.157, N-acetylglucosamine-1-phosphate uridyltransferase, and 2.7.7.23, UDP-N-acetylglucosamine diphosphorylase. The synthesis of the two metabolic intermediates N-acetylglucosamine-1-phosphate (GlcNAc-1-P) and UDP-GlcNAc is catalyzed by the C- and N-terminal domains, respectively; Mycobacterium tuberculosis, Mycobacterium tuberculosis H37Rv, Mycobacterium tuberculosis ATCC 25618 [Soni 2015]
- acetyl-CoA + alpha-D-galactosamine 1-phosphate -> CoA + N-acetyl-alpha-D-galactosamine 1-phosphate; Sulfurisphaera tokodaii, Sulfurisphaera tokodaii 7, Sulfurisphaera tokodaii DSM 16993 / JCM 10545 / NBRC 100140 / 7 [Zhang 2015]
- acetyl-CoA + alpha-D-glucosamine 1-phosphate -> CoA + N-acetyl-alpha-D-glucosamine 1-phosphate; Mycobacterium tuberculosis, Staphylococcus aureus, Haemophilus influenzae, Escherichia coli, Streptococcus pneumoniae, Xanthomonas oryzae, Streptococcus pneumoniae NCTC 7466, Escherichia coli ATCC 27325, Haemophilus influenzae ATCC 51907, Staphylococcus aureus RN4220, Sulfurisphaera tokodaii, Sulfurisphaera tokodaii 7, Sulfurisphaera tokodaii DSM 16993 / JCM 10545 / NBRC 100140 / 7, Escherichia coli ATCC 25922, Yersinia pseudotuberculosis, Yersinia pseudotuberculosis YPIII, Mycobacterium tuberculosis H37Rv, Mycobacterium tuberculosis ATCC 25618, Mycobacterium tuberculosis ATCC 25177, Bacillus subtilis, Bacillus subtilis 168 [Zhou 2011, Green 2012, Stokes 2012, Li 2011, Min 2012, Zhou 2012, Buurman 2011, Jagtap 2012, Zhang 2015, Sharma 2015, Patin 2015, Mehra 2014, Sharma 2016a, Dziadek 2016, Soni 2015, Rani 2015, Craggs 2018, Han 2019, Sharma 2016c, Wang 2017]
- acetyl-CoA + alpha-D-glucosamine 1-phosphate -> CoA + N-acetyl-alpha-D-glucosamine 1-phosphate (because the ST0452 protein is capable of catalyzing the last two reactions (Ec 2.3.1.157 and EC 2.7.7.23 (UDP-N-acetylglucosamine diphosphorylase)) of the bacteria-type four-step biosynthesis pathway of UDP-GlcNAc from fructose 6-phosphate, the ST0452 protein plays an important role for the bacteria-type UDP-GlcNAc biosynthesis pathway in this archaeon); Sulfurisphaera tokodaii, Sulfurisphaera tokodaii 7 [Zhang 2010]
- acetyl-CoA + alpha-D-glucosamine 1-phosphate -> CoA + N-acetyl-alpha-D-glucosamine 1-phosphate (the enzyme is involved in the cell wall biosynthesis of Gram-negative organisms); Haemophilus influenzae, Escherichia coli, Escherichia coli ATCC 25922 [Sharma 2016b]
- acetyl-CoA + alpha-D-glucosamine 1-phosphate -> CoA + N-acetyl-alpha-D-glucosamine 1-phosphate (the enzyme is responsible for the final two steps of the synthesis of UDP-N-acetylglucosamine, which is an essential precursor of peptidoglycan); Mycobacterium tuberculosis, Mycobacterium tuberculosis ATCC 25177 [Craggs 2018]
- acetyl-CoA + alpha-D-glucosamine 1-phosphate <=> CoA + N-acetyl-alpha-D-glucosamine 1-phosphate; Mycobacterium tuberculosis [Singh 2012]
- D-glucosamine 1-phosphate + acetyl-CoA -> N-acetyl-D-glucosamine 1-phosphate + CoA; Bacillus subtilis, Escherichia coli, Escherichia coli JM83, Neisseria gonorrhoeae [Mengin-Lecreulx 1994, Pompeo 1998, Olsen 2001a, Pompeo 2001]
- D-glucosamine 1-phosphate + acetyl-CoA -> N-acetyl-D-glucosamine 1-phosphate + CoA (the bifunctional enzyme also possesses the activity of EC 2.7.7.23, UDP-N-acetylglucosamine diphosphorylase and performs the last two steps in the synthesis of UDP-N-acetylglucosamine); Escherichia coli [Olsen 2001b]
- D-glucosamine 1-phosphate + acetyl-CoA -> N-acetyl-D-glucosamine 1-phosphate + CoA (the bifunctional enzyme also possesses the activity of EC 2.7.7.23, UDP-N-acetylglucosamine diphosphorylase and performs the last two steps in the synthesis of UDP-N-acetylglucosamine, which is an essential precursor in bacterial cell wall biosynthesis); Streptococcus pneumoniae [Sulzenbacher 2001]
- D-glucosamine 1-phosphate + acetyl-CoA -> N-acetyl-D-glucosamine 1-phosphate + CoA (the bifunctional enzyme also possesses the activity of EC 2.7.7.23, UDP-N-acetylglucosamine diphosphorylase and performs the last two steps in the synthesis of UDP-N-acetylglucosamine, which is an essential precursor in both the peptidoglycan and the lipopolysaccharide metabolic pathway); Streptococcus pneumoniae [Kostrewa 2001]

Substrates and products:
- GlmU follows a steady-state ordered kinetic mechanism, with acetyl-coenzyme A binding first, which triggers a conformational change in GlmU, followed by glucosamine 1-phosphate binding. Coenzyme A is the last product to dissociate; Mycobacterium tuberculosis, Mycobacterium tuberculosis ATCC 25177 [Craggs 2018]
- coupled assay method: coupling of the two enzyme reactions via N-acetyl-alpha-D-glucosamine 1-phosphate for determination of the acetyl transferase activity of the enzyme. Substrate recognition and catalytic mechanism for acetyl transfer, overview; Mycobacterium tuberculosis [Jagtap 2012]
- the enzyme has multiple sugar-1-phosphate nucleotidylyltransferase, EC 2.7.7.37, and amino-sugar-1-phosphate acetyltransferase, EC 2.3.1.157, activities, overview. In addition to glucosamine-1-phosphate acetyltransferase activity, it possesses unique galactosamine-1-phosphate acetyltransferase activity. Also, the enzyme possesses GlcNAc-1-phosphate nucleotidylyltransferase, EC 2.7.7.23, and N-acetyl-D-galactosamine-1-phosphate uridyltransferase, EC 2.7.7.83, activities, as well as the expected glucose-1-phosphate thymidylyltransferase, EC 2.7.7.24, activity. The ST0452 protein can catalyze the acetylation of both GlcN-1-P and GalN-1-P, while GalN-1-P AcTase activity is not detected in bacterial enzymes; Sulfurisphaera tokodaii, Sulfurisphaera tokodaii 7, Sulfurisphaera tokodaii DSM 16993 / JCM 10545 / NBRC 100140 / 7 [Zhang 2015]
- the recombinant enzyme binds to human interleukin-8, interaction analysis with human neutrophils, overview; Mycobacterium tuberculosis, Mycobacterium tuberculosis H37Rv, Mycobacterium tuberculosis ATCC 25618 [Dziadek 2016]
- acetoacetyl-CoA + alpha-D-glucosamine 1-phosphate -> CoA + N-acetoacetyl-alpha-D-glucosamine 1-phosphate; Mycobacterium tuberculosis, Mycobacterium tuberculosis ATCC 25177 [Craggs 2018]
- acetyl-CoA + alpha-D-glucosamine 1-phosphate -> CoA + N-acetyl-alpha-D-glucosamine 1-phosphate; Mycobacterium tuberculosis, Mycobacterium tuberculosis H37Rv, Yersinia pestis, Yersinia pestis YPIII, Haemophilus influenzae, Escherichia coli, Escherichia coli ATCC 25922 [Zhang 2008, Patin 2015, Sharma 2016b]
- acetyl-CoA + alpha-D-glucosamine 1-phosphate -> CoA + N-acetyl-alpha-D-glucosamine 1-phosphate (no activity with alpha-D-glucosamine 6-phosphate. The multifunctional enzyme is also active with acetyl-CoA + alpha-D-galactosamine 1-phosphate (galactosamine-1-phosphate N-acetyltransferase), UTP + N-acetylglucosamine 1-phosphate (EC 2.7.7.23, UDP-N-acetylglucosamine diphosphorylase) and UTP + N-acetyl-alpha-D-galactosamine 1-phosphate (EC 2.7.7.83, UDP-N-acetylgalactosamine diphosphorylase)); Sulfurisphaera tokodaii, Sulfurisphaera tokodaii 7 [Zhang 2010]
- acetyl-CoA + alpha-D-glucosamine 1-phosphate -> CoA + N-acetyl-alpha-D-glucosamine 1-phosphate (the enzyme utilizes ternary complex formation to transfer an acetyl from acetyl-coenzyme A to glucosamine 1-phosphate to form N-acetylglucosamine 1-phosphate. Steady-state kinetic studies and equilibrium binding experiments indicate that GlmU follows a steady-state ordered kinetic mechanism, with acetyl-coenzyme A binding first, which triggers a conformational change in GlmU, followed by glucosamine 1-phosphate binding. Coenzyme A is the last product to dissociate); Mycobacterium tuberculosis, Mycobacterium tuberculosis ATCC 25177 [Craggs 2018]
- acetyl-CoA + alpha-D-glucosamine 1-phosphate -> CoA + N-acetyl-alpha-D-glucosamine 1-phosphate (uncommon mode of acetyl-CoA binding in GlmUMtb in the U conformation, which is distinct from the L conformation seen in the available non-mycobacterial GlmU structures. Higly conserved Trp460 is critical for acetyl-CoA binding); Mycobacterium tuberculosis [Jagtap 2012]
- D-glucosamine 1-phosphate + acetyl-CoA -> N-acetyl-D-glucosamine 1-phosphate + CoA; Mycobacterium tuberculosis [Parikh 2009]
- D-glucosamine 1-phosphate + acetyl-CoA -> N-acetyl-D-glucosamine 1-phosphate + CoA (a mechanism is proposed in which the activation energy of the double negatively charged phosphorane transition state is lowered by charge compensation of Mg2+ and the side-chain of Lys22); Streptococcus pneumoniae [Kostrewa 2001]
- D-glucosamine 1-phosphate + acetyl-CoA -> N-acetyl-D-glucosamine 1-phosphate + CoA (presence of acetyl-coenzyme A has an inhibitory effect on uridyltransferase activity of the bifunctional enzyme); Mycobacterium tuberculosis, Mycobacterium tuberculosis H37Rv [Zhang 2009]
- D-glucosamine 1-phosphate + acetyl-CoA -> N-acetyl-D-glucosamine 1-phosphate + CoA (the bifunctional enzyme also possesses the activity of EC 2.7.7.23. The C-terminal domain is responsible for the CoA-dependent acetylation of Glc-1-phosphate to GlcNAc-1-phosphate. The N-terminal domain catalyzes uridyl transfer from UTP to GlcNAc-1-phosphate to form the final products UDP-GlcNAc and pyrophosphate); Escherichia coli [Olsen 2001b]
- N-acetyl-D-glucosamine 1-phosphate + UTP -> UDP-N-acetylglucosamine + ?; Bacillus subtilis [Mengin-Lecreulx 1994, Pompeo 1998]
- N-acetyl-D-glucosamine 1-phosphate + UTP <=> UDP-N-acetylglucosamine + ? (glmU gene product, bifunctional enzyme catalyzing 2 subsequent steps in the pathway for UDP-GlcNAc synthesis); Escherichia coli, Escherichia coli JM83 [Mengin-Lecreulx 1994, Pompeo 1998, Olsen 2001a, Pompeo 2001]
- n-propionyl-CoA + alpha-D-glucosamine 1-phosphate -> CoA + N-propionyl-alpha-D-glucosamine 1-phosphate; Mycobacterium tuberculosis [Craggs 2018]
- propionyl-CoA + alpha-D-glucosamine 1-phosphate -> CoA + N-propionyl-alpha-D-glucosamine 1-phosphate; Mycobacterium tuberculosis [Craggs 2018]
- succinyl-CoA + alpha-D-glucosamine 1-phosphate -> CoA + N-succinyl-alpha-D-glucosamine 1-phosphate; Mycobacterium tuberculosis [Craggs 2018]
- UDP-N-acetyl-alpha-D-glucosamine + H2O <=> N-acetyl-D-glucosamine 1-phosphate + UMP; Escherichia coli, Escherichia coli JM83 [Mengin-Lecreulx 1994]
- UDP-N-acetyl-d-glucosamine + diphosphate <=> N-acetyl-alpha-D-glucosamine 1-phosphate + UTP; Mycobacterium tuberculosis, Mycobacterium tuberculosis H37Rv [Zhang 2008]

Cofactors:
- acetyl-CoA; Mycobacterium tuberculosis, Sulfurisphaera tokodaii, Escherichia coli, Haemophilus influenzae, Yersinia pseudotuberculosis [Jagtap 2012, Zhang 2015, Sharma 2015, Patin 2015, Mehra 2014, Sharma 2016a, Dziadek 2016, Soni 2015, Rani 2015, Sharma 2016c]

Metals and ions:
- no metal ion required; Sulfurisphaera tokodaii [Zhang 2010]
- Ca2+ (activates); Mycobacterium tuberculosis [Craggs 2018]
- Mg2+ (absolute requirement for both activities in the sharp range from 1-10 mM with an optimal value of 3 mM); Escherichia coli [Mengin-Lecreulx 1994]
- Mg2+ (has no effect on the activity of GlmU acetyltransferase up to 50 mM); Mycobacterium tuberculosis [Zhou 2011]
- Mg2+ (required); Streptococcus pneumoniae, Sulfurisphaera tokodaii, Yersinia pseudotuberculosis, Escherichia coli, Mycobacterium tuberculosis, Haemophilus influenzae [Kostrewa 2001, Zhang 2015, Patin 2015, Sharma 2016a, Rani 2015, Craggs 2018, Sharma 2016c]
- Mg2+ (required for both UDP-N-acetylglucosamine pyrophosphorylase and glucosamine-1-phosphate N-acetyltransferase activities, optimum concentration 5 mM); Yersinia pestis [Patin 2015]
- Mg2+ (the concentration of Mg2+ has no effect on the enzymatic activity); Escherichia coli [Wang 2017]
- Mg2+ (the enzyme activity is optimal at 15 mM); Bacillus subtilis [Wang 2017]
- Mn2+ (activates); Mycobacterium tuberculosis [Craggs 2018]

References:
[Mengin-Lecreulx 1994] Mengin-Lecreulx, D.; van Heijenoort, J. Copurification of glucosamine-1-phosphate acetyltransferase and N-acetylglucosamine-1-phosphate uridyltransferase activities of Escherichia coli: characterization of the glmU gene product as a bifunctional enzyme catalyzing two subsequent steps in the pathway for UDP-N-acetylglucosamine synthesis (1994), J. Bacteriol., 176, 5788-5795.
[Pompeo 1998] Pompeo, F.; Van Heijenoort, J.; Mengin-Lecreulx, D. Probing the role of cysteine residues in glucosamine-1-phosphate acetyltransferase activity of the bifunctional GlmU protein from Escherichia coli: site-directed mutagenesis and characterization of the mutant enzymes (1998), J. Bacteriol., 180, 4799-4803.
[Olsen 2001a] Olsen, L.R.; Tian, Y.; Roderick, S.L. Purification, crystallization and preliminary x-ray data for Escherichia coli GlmU: a bifunctional acetyltransferase/uridyltransferase (2001), Acta Crystallogr. Sect. D, 57, 296-297.
[Pompeo 2001] Pompeo, F.; Bourne, Y.; Van Heijenoort, J.; Fassy, F.; Mengin-Lecreulx, D. Dissection of the bifunctional Escherichia coli N-acetylglucosamine-1-phosphate uridyltransferase enzyme into autonomously functional domains and evidence that trimerization is absolutely required for glucosamine-1-phosphate acetyltransferase activity and cell growth (2001), J. Biol. Chem., 276, 3833-3839.
[Sulzenbacher 2001] Sulzenbacher, G.; Gal, L.; Peneff, C.; Fassy, F.; Bourne, Y. Crystal structure of Streptococcus pneumoniae N-acetylglucosamine-1-phosphate uridyltransferase bound to acetyl-coenzyme A reveals a novel active site architecture (2001), J. Biol. Chem., 276, 11844-11851.
[Olsen 2001b] Olsen, L.R.; Roderick, S.L. Structure of the Escherichia coli GlmU pyrophosphorylase and acetyltransferase active sites (2001), Biochemistry, 40, 1913-1921.
[Kostrewa 2001] Kostrewa, D.; D'Arcy, A.; Takacs, B.; Kamber, M. Crystal structures of Streptococcus pneumoniae N-acetylglucosamine-1-phosphate uridyltransferase, GlmU, in apo form at 2.33 A resolution and in complex with UDP-N-acetylglucosamine and Mg(2+) at 1.96 A resolution (2001), J. Mol. Biol., 305, 279-289.
[Olsen 2007] Olsen, L.R.; Vetting, M.W.; Roderick, S.L. Structure of the E. coli bifunctional GlmU acetyltransferase active site with substrates and products (2007), Protein Sci., 16, 1230-1235.
[Zhang 2008] Zhang, W.; Jones, V.C.; Scherman, M.S.; Mahapatra, S.; Crick, D.; Bhamidi, S.; Xin, Y.; McNeil, M.R.; Ma, Y. Expression, essentiality, and a microtiter plate assay for mycobacterial GlmU, the bifunctional glucosamine-1-phosphate acetyltransferase and N-acetylglucosamine-1-phosphate uridyltransferase (2008), Int. J. Biochem. Cell Biol., 40, 2560-2571.
[Zhang 2009] Zhang, Z.; Bulloch, E.M.; Bunker, R.D.; Baker, E.N.; Squire, C.J. Structure and function of GlmU from Mycobacterium tuberculosis (2009), Acta Crystallogr. Sect. D, 65, 275-283.
[Verma 2009] Verma, S.K.; Jaiswal, M.; Kumar, N.; Parikh, A.; Nandicoori, V.K.; Prakash, B. Structure of N-acetylglucosamine-1-phosphate uridyltransferase (GlmU) from Mycobacterium tuberculosis in a cubic space group (2009), Acta Crystallogr. Sect. F, 65, 435-439.
[Parikh 2009] Parikh, A.; Verma, S.K.; Khan, S.; Prakash, B.; Nandicoori, V.K. PknB-mediated phosphorylation of a novel substrate, N-acetylglucosamine-1-phosphate uridyltransferase, modulates its acetyltransferase activity (2009), J. Mol. Biol., 386, 451-464.
[Mochalkin 2008] Mochalkin, I.; Lightle, S.; Narasimhan, L.; Bornemeier, D.; Melnick, M.; Vanderroest, S.; McDowell, L. Structure of a small-molecule inhibitor complexed with GlmU from Haemophilus influenzae reveals an allosteric binding site (2008), Protein Sci., 17, 577-582.
[Zhou 2011] Zhou, Y.; Xin, Y.; Sha, S.; Ma, Y. Kinetic properties of Mycobacterium tuberculosis bifunctional GlmU (2011), Arch. Microbiol., 193, 751-757.
[Green 2012] Green, O.M.; McKenzie, A.R.; Shapiro, A.B.; Otterbein, L.; Ni, H.; Patten, A.; Stokes, S.; Albert, R.; Kawatkar, S.; Breed, J. Inhibitors of acetyltransferase domain of N-acetylglucosamine-1-phosphate-uridyltransferase/glucosamine-1-phosphate-acetyltransferase (GlmU). Part 1: Hit to lead evaluation of a novel arylsulfonamide series (2012), Bioorg. Med. Chem. Lett., 22, 1510-1519.
[Stokes 2012] Stokes, S.S.; Albert, R.; Buurman, E.T.; Andrews, B.; Shapiro, A.B.; Green, O.M.; McKenzie, A.R.; Otterbein, L.R. Inhibitors of the acetyltransferase domain of N-acetylglucosamine-1-phosphate-uridylyltransferase/glucosamine-1-phosphate-acetyltransferase (GlmU). Part 2: Optimization of physical properties leading to antibacterial aryl sulfonamides (2012), Bioorg. Med. Chem. Lett., 22, 7019-7023.
[Rodriguez-Diaz 2012] Rodriguez-Diaz, J.; Rubio-del-Campo, A.; Yebra, M.J. Metabolic engineering of Lactobacillus casei for production of UDP-N-acetylglucosamine (2012), Biotechnol. Bioeng., 109, 1704-1712.
[Li 2011] Li, Y.; Zhou, Y.; Ma, Y.; Li, X. Design and synthesis of novel cell wall inhibitors of Mycobacterium tuberculosis GlmM and GlmU (2011), Carbohydr. Res., 346, 1714-1720.
[Min 2012] Min, J.; Lin, D.; Zhang, Q.; Zhang, J.; Yu, Z. Structure-based virtual screening of novel inhibitors of the uridyltransferase activity of Xanthomonas oryzae pv. oryzae GlmU (2012), Eur. J. Med. Chem., 53, 150-158.
[Zhou 2012] Zhou, Y.; Yu, W.; Zheng, Q.; Xin, Y.; Ma, Y. Identification of amino acids involved in catalytic process of M. tuberculosis GlmU acetyltransferase (2012), Glycoconj. J., 29, 297-303.
[Buurman 2011] Buurman, E.T.; Andrews, B.; Gao, N.; Hu, J.; Keating, T.A.; Lahiri, S.; Otterbein, L.R.; Patten, A.D.; Stokes, S.S.; Shapiro, A.B. In vitro validation of acetyltransferase activity of GlmU as an antibacterial target in Haemophilus influenzae (2011), J. Biol. Chem., 286, 40734-40742.
[Jagtap 2012] Jagtap, P.K.; Soni, V.; Vithani, N.; Jhingan, G.D.; Bais, V.S.; Nandicoori, V.K.; Prakash, B. Substrate bound crystal structures reveal features unique to Mycobacterium tuberculosis N-acetyl-glucosamine-1-phosphate uridyltransferase and a catalytic mechanism for acetyltransfer (2012), J. Biol. Chem., 287, 39524-39537.
[Singh 2012] Singh, V.K.; Das, K.; Seshadri, K. Kinetic modelling of GlmU reactions - prioritization of reaction for therapeutic application (2012), PLoS ONE, 7, e43969.
[Zhang 2010] Zhang, Z.; Akutsu, J.; Kawarabayasi, Y. Identification of novel acetyltransferase activity on the thermostable protein ST0452 from Sulfolobus tokodaii strain 7 (2010), J. Bacteriol., 192, 3287-3293.
[Zhang 2015] Zhang, Z.; Shimizu, Y.; Kawarabayasi, Y. Characterization of the amino acid residues mediating the unique amino-sugar-1-phosphate acetyltransferase activity of the archaeal ST0452 protein (2015), Extremophiles, 19, 417-427.
[Vithani 2014] Vithani, N.; Bais, V.; Prakash, B. GlmU (N-acetylglucosamine-1-phosphate uridyltransferase) bound to three magnesium ions and ATP at the active site (2014), Acta Crystallogr. Sect. F, 70, 703-708.
[Sharma 2015] Sharma, R.; Rani, C.; Mehra, R.; Nargotra, A.; Chib, R.; Rajput, V.; Kumar, S.; Singh, S.; Sharma, P.; Khan, I. Identification and characterization of novel small molecule inhibitors of the acetyltransferase activity of Escherichia coli N-acetylglucosamine-1-phosphate-uridyltransferase/glucosamine-1-phosphate-acetyltransferase (GlmU) (2015), Appl. Microbiol. Biotechnol., 100, 3071-3085.
[Patin 2015] Patin, D.; Bayliss, M.; Mengin-Lecreulx, D.; Oyston, P.; Blanot, D. Purification and biochemical characterisation of GlmU from Yersinia pestis (2015), Arch. Microbiol., 197, 371-378.
[Mehra 2014] Mehra, R.; Sharma, R.; Khan, I.; Nargotra, A. Identification and optimization of Escherichia coli GlmU inhibitors: An in silico approach with validation thereof (2014), Eur. J. Med. Chem., 92, 78-90.
[Sharma 2016a] Sharma, R.; Lambu, M.R.; Jamwal, U.; Rani, C.; Chib, R.; Wazir, P.; Mukherjee, D.; Chaubey, A.; Khan, I.A. Escherichia coli N-acetylglucosamine-1-phosphate-uridyltransferase/glucosamine-1-phosphate-acetyltransferase (GlmU) inhibitory activity of terreic acid isolated from Aspergillus terreus (2016), J. Biomol. Screen., 21, 342-353.
[Dziadek 2016] Dziadek, B.; Brzostek, A.; Grzybowski, M.; Fol, M.; Krupa, A.; Kryczka, J.; Plocinski, P.; Kurdowska, A.; Dziadek, J. Mycobacterium tuberculosis AtsG (Rv0296c), GlmU (Rv1018c) and SahH (Rv3248c) proteins function as the human IL-8-binding effectors and contribute to pathogen entry into human neutrophils (2016), PLoS ONE, 11, e0148030.
[Soni 2015] Soni, V.; Upadhayay, S.; Suryadevara, P.; Samla, G.; Singh, A.; Yogeeswari, P.; Sriram, D.; Nandicoori, V.K. Depletion of M. tuberculosis GlmU from infected murine lungs effects the clearance of the pathogen (2015), PLoS Pathog., 11, e1005235.
[Rani 2015] Rani, C.; Mehra, R.; Sharma, R.; Chib, R.; Wazir, P.; Nargotra, A.; Khan, I.A. High-throughput screen identifies small molecule inhibitors targeting acetyltransferase activity of Mycobacterium tuberculosis GlmU (2015), Tuberculosis, 95, 664-677.
[Honda 2018] Honda, Y.; Nakano, S.; Ito, S.; Dadashipour, M.; Zhang, Z.; Kawarabayasi, Y. Improvement of ST0452 N-acetylglucosamine-1-phosphate uridyltransferase activity by the cooperative effect of two single mutations identified through structure-based protein engineering (2018), Appl. Environ. Microbiol., 84, e002213-18 .
[Honda 2017] Honda, Y.; Zang, Q.; Shimizu, Y.; Dadashipour, M.; Zhang, Z.; Kawarabayasi, Y. Increasing the thermostable sugar-1-phosphate nucleotidylyltransferase activities of the archaeal ST0452 protein through site saturation mutagenesis of the 97th amino acid position (2017), Appl. Environ. Microbiol., 83, e02291-16 .
[Sharma 2016b] Sharma, R.; Rani, C.; Mehra, R.; Nargotra, A.; Chib, R.; Rajput, V.; Kumar, S.; Singh, S.; Sharma, P.; Khan, I. Identification and characterization of novel small molecule inhibitors of the acetyltransferase activity of Escherichia coli N-acetylglucosamine-1-phosphate-uridyltransferase/glucosamine-1-phosphate-acetyltransferase (GlmU) (2016), Appl. Microbiol. Biotechnol., 100, 3071-3085 .
[Craggs 2018] Craggs, P.D.; Mouilleron, S.; Rejzek, M.; de Chiara, C.; Young, R.J.; Field, R.A.; Argyrou, A.; de Carvalho, L.P.S. The Mechanism of acetyl transfer catalyzed by Mycobacterium tuberculosis GlmU (2018), Biochemistry, 57, 3387-3401 .
[Han 2019] Han, X.; Chen, C.; Yan, Q.; Jia, L.; Taj, A.; Ma, Y. Action of dicumarol on glucosamine-1-phosphate acetyltransferase of GlmU and Mycobacterium tuberculosis (2019), Front. Microbiol., 10, 1799 .
[Sharma 2016c] Sharma, R.; Lambu, M.R.; Jamwal, U.; Rani, C.; Chib, R.; Wazir, P.; Mukherjee, D.; Chaubey, A.; Khan, I.A. Escherichia coli N-acetylglucosamine-1-phosphate-uridyltransferase/glucosamine-1-phosphate-acetyltransferase (GlmU) inhibitory activity of terreic acid isolated from Aspergillus terreus (2016), J. Biomol. Screen., 21, 342-353 .
[Wang 2017] Wang, M.; Huang, M.; Gu, H.; Li, S.; Ma, Y.; Wang, J. Mutational analysis to identify the residues essential for the acetyltransferase activity of GlmU in Bacillus subtilis (2017), RSC Adv., 7, 13858-13867 .